Reaction: GDP + Thioredoxin = dGDP + thioredoxin disulfide + H2O
Not balanced or not checked.
Compounds:
- GDP (MNXM1103285; chebi:58189), C10H12N5O11P2, charge -3, SMILES NC1=NC2=C(N=CN2[C@@H]2O[C@H](COP(=O)([O-])OP(=O)([O-])[O-])[C@@H](O)[C@H]2O)C(=O)N1
- Thioredoxin (MNXM741334; keggC:C00342), C10H14N4O4S2*4, charge 0, SMILES [*]N[C@@H](CS)C(=O)N[C@@H]([*])C(=O)N[C@@H]([*])C(=O)N[C@@H](CS)C([*])=O
- dGDP (MNXM436; chebi:58595), C10H12N5O10P2, charge -3, SMILES NC1=NC2=C(N=CN2[C@H]2C[C@H](O)[C@@H](COP(=O)([O-])OP(=O)([O-])[O-])O2)C(=O)N1
- thioredoxin disulfide (MNXM729076; chebi:18191), C6H8N2O2S2*4, charge 0, SMILES [*]N[C@@H](CSSC[C@H](N[*])C([*])=O)C([*])=O
- H2O (WATER; mnx:WATER), H2O, charge 0, SMILES [H]O[H]

The same reaction in each source database:
- BiGG: DGDP C10H12N5O10P2 + H2O H2O + Oxidized thioredoxin = GDP C10H12N5O11P2 + Reduced thioredoxin

Names: Ribonucleoside-diphosphate reductase (GDP); Ribonucleoside diphosphate reductase GDP nuclear; ribonucleoside-diphosphate reductase
EC numbers: 1.17.4.1 (ribonucleoside-diphosphate reductase)
Source identifiers: BiGG RNDR2, BiGG RNDR2n
MetaNetX MNXR146320
